Relations of Homo sapiens TNFAIP1 in PhosphoSitePlus, through Pathway Commons

TNFAIP1 has its phosphorylation controlled by CSNK2A1 [PMID 16565220, 18669648, 19851886, 20068231, 21712546, 22617229 and 5 more].